rap1aa (ZFIN:ZDB-GENE-040625-167)
GO-CAM causal activity model. Organism: Danio rerio.

Annotated activities:
- rap1aa has MAP kinase kinase activity [PMID 26280580]
- rap1aa acts causally upstream of or within chondrocyte intercalation involved in growth plate cartilage morphogenesis [PMID 26280580]
- rap1aa acts causally upstream of or within convergent extension [PMID 26280580]
- rap1aa acts causally upstream of or within cartilage morphogenesis [PMID 26280580]
- rap1aa acts causally upstream of or within heart development [PMID 23226434]